# Tetraacyldisaccharide 4'-kinase (gene LPXK, UniProt A7H438, HMDBP13721); also called Lipid A 4'-kinase

Organism: Campylobacter jejuni subsp. doylei 269.97
EC: 2.7.1.130
Specific function: Transfers the gamma-phosphate of ATP to the 4'-position of a tetraacyldisaccharide 1-phosphate intermediate (termed DS-1-P) to form tetraacyldisaccharide 1,4'-bis-phosphate (lipid IVA).
Domains: LpxK (PF02606)

## Pathways
lipid IV(A) biosynthesis; Lipopolysaccharide biosynthesis (map00540)

## Associated metabolites
Lipid IVA

## Gene Ontology
Biological process: lipid A biosynthetic process
Molecular function: ATP binding; tetraacyldisaccharide 4'-kinase activity